Organism: Homo sapiens
Source: CollecTRI2 (part 2 of 2)
Regulator class: candidate transcription cofactor
Content: signed links from curated resources and from text mining of abstracts (ExTRI2); counts in brackets are statements of an increase or a decrease

Repressed targets, continued:
- STAR: ExTRI2; PMID 24823468, 16837613
- FYN: ExTRI2; PMID 31566019
- ANGPT2: ExTRI2 (0 up, 3 down); PMID 35763350, 18006475
- DDIT3: ExTRI2 (3 up, 4 down); PMID 25670261, 35054435, 16227605, 24055274, 27650555, 31651708
- MYLK3: ExTRI2; PMID 28260798
- AMPD2: ExTRI2; PMID 23152807
- KATNB1: ExTRI2; PMID 30366365
- ID2: ExTRI2 (0 up, 2 down); PMID 33126079, 20876741
- YAP1 (Yes1 associated transcriptional regulator): ExTRI2 (1 up, 2 down); PMID 25751140, 33797701, 33032653
- SLC2A2: ExTRI2 (1 up, 1 down); PMID 30195539, 19438972
- SDHB: ExTRI2; PMID 29399091
- SPTLC2: ExTRI2; PMID 23134616
- DPP4: ExTRI2; PMID 31849507
- HAMP: ExTRI2 (0 up, 5 down); PMID 27923278, 35538889
- SLC12A2: ExTRI2 (1 up, 2 down); PMID 31070932, 20442269
- CYP19A1: ExTRI2 (0 up, 3 down); PMID 20028864, 21414336, 26946412, 27296990
- DNMT1: ExTRI2; PMID 25547067, 28143904
- DVL3: ExTRI2 (0 up, 2 down); PMID 28035400
- NANOG: ExTRI2; PMID 36114703, 30595535
- PTGER4: ExTRI2 (0 up, 2 down); PMID 30269738, 23998949
- GCK: ExTRI2 (0 up, 2 down); PMID 18199594, 19438972
- CRTC1: ExTRI2; PMID 36587026, 32516360
- PLIN2: ExTRI2 (1 up, 2 down); PMID 28825205, 24070020
- DSPP: ExTRI2 (1 up, 2 down); PMID 36215814, 33277707
- PCK1: ExTRI2 (3 up, 6 down); PMID 11007965, 20849861, 20688914, 31609623, 36627075, 10866040
- FABP4: ExTRI2 (1 up, 1 down); PMID 27318173, 36358315, 36678138, 28472298
- KCNK10: ExTRI2 (0 up, 2 down); PMID 19840997
- CRMP1: ExTRI2 (0 up, 3 down); PMID 28087886, 35360240
- EP300: ExTRI2 (0 up, 2 down); PMID 30366365, 21567395
- PPP3CA: ExTRI2; PMID 33650657
- CLDN2: ExTRI2 (0 up, 2 down); PMID 37218365, 37121296
- GAPDH: ExTRI2 (2 up, 1 down); PMID 19571378, 35020602
- AGTR1: ExTRI2 (0 up, 4 down); PMID 26476634, 24444314, 32446297, 31541354
- SQSTM1: ExTRI2 (1 up, 1 down); PMID 35378824, 36078054, 32470352, 30017436
- IGFBP1: ExTRI2 (3 up, 2 down); PMID 11302732, 24555152, 11739024
- LYN: ExTRI2; PMID 26373430
- PPARG (peroxisome proliferator activated receptor gamma): ExTRI2 (8 up, 8 down); PMID 27318173, 31781938, 36678138, 20101096, 16377306, 21700905, 19093868, 26852013 and 9 more
- POMC: ExTRI2 (2 up, 6 down); PMID 29496447, 25624461, 17717055, 15616011, 18057094, 22344733, 25476093, 4055882 and 4 more
- SIRT6: ExTRI2; PMID 28113081
- GLUL (glutamate-ammonia ligase): ExTRI2 (1 up, 2 down); PMID 30629946, 18256313, 12626360, 20227862
- CDH1: ExTRI2 (2 up, 2 down); PMID 24115035, 36872368
- CDK2: ExTRI2 (1 up, 2 down); PMID 28918029, 18701472
- AQP9: ExTRI2 (0 up, 4 down); PMID 21867676, 31763031
- CHEK2: ExTRI2 (1 up, 1 down); PMID 26447757, 22225791
- IL10: ExTRI2 (1 up, 1 down); PMID 32418902, 33666100, 19853624
- RBM3: ExTRI2; PMID 26528939
- RND3 (Rho family GTPase 3): ExTRI2; PMID 30009823
- NDUFAF3: ExTRI2; PMID 26642043
- FTO: ExTRI2 (0 up, 2 down); PMID 31447604, 33183350
- POU5F1: ExTRI2 (0 up, 2 down); PMID 36114703, 22333578
- TNFRSF10B: ExTRI2 (2 up, 1 down); PMID 38222315, 29929000
- PROS1: ExTRI2; PMID 12392883
- DAB2: ExTRI2; PMID 36589668
- MIR122: ExTRI2; PMID 23741428
- LEAP2: ExTRI2; PMID 31539874
- HMGCS1: ExTRI2; PMID 25933205
- HSPB1: ExTRI2 (2 up, 1 down); PMID 27928820
- PGR: ExTRI2; PMID 22093824
- G6PC1: ExTRI2 (3 up, 8 down); PMID 19720831, 29434820, 19440859, 30336025, 20688914, 22758368, 31609623, 36627075 and 4 more
- CRP: ExTRI2 (1 up, 1 down); PMID 20727556
- CYP2E1 (cytochrome P450 family 2 subfamily E member 1): ExTRI2; PMID 33545342
- SLC34A2: ExTRI2; PMID 18400728
- SLC1A4: ExTRI2; PMID 34256323
- TPI1: ExTRI2; PMID 32086387
- MLXIPL: ExTRI2 (1 up, 1 down); PMID 11724780, 15855317, 23266705
- SCAP: ExTRI2; PMID 23958203
- GJA1: ExTRI2 (5 up, 10 down); PMID 26806558, 29392082, 30847932, 34252408, 37810573, 37356649, 31412816, 34816668 and 2 more
- MYH7: ExTRI2; PMID 29626503
- FAS: ExTRI2; PMID 23676995
- TXNIP: ExTRI2 (3 up, 6 down); PMID 22194917, 24378334, 26196303, 27169277, 25791922, 32476292, 33349852
- CFB: ExTRI2 (1 up, 1 down); PMID 29247196
- APLN: ExTRI2; PMID 21461750
- CYP7A1: ExTRI2 (1 up, 2 down); PMID 25089813, 19965590
- BNIP3: ExTRI2; PMID 23291726
- CCND1: ExTRI2 (1 up, 4 down); PMID 32438621, 23946867, 29483552, 30445633
- BCAT2: ExTRI2; PMID 28099419
- SCN5A: ExTRI2 (0 up, 2 down); PMID 30759345
- ANXA2: ExTRI2; PMID 38184503
- HNF4G: ExTRI2; PMID 32737864
- MCU: ExTRI2 (1 up, 1 down); PMID 30858581, 32717219
- RARRES2 (retinoic acid receptor responder 2): ExTRI2 (1 up, 1 down); PMID 26721419, 34450172
- CALCA: ExTRI2; PMID 31173269
- TNFSF11 (TNF superfamily member 11): ExTRI2; PMID 32800550
- HMGCR (3-hydroxy-3-methylglutaryl-CoA reductase): ExTRI2 (2 up, 14 down); PMID 31547311, 21963396, 2369897, 29480487, 7744080, 28384260, 25933205, 24377368 and 16 more
- SMAD7: ExTRI2; PMID 26276823
- NOX4: ExTRI2 (1 up, 12 down); PMID 29284152, 27488452, 28087886, 34396450, 24768660, 30989894, 28188286, 35031454
- CD68: ExTRI2; PMID 27889764
- MLC1: ExTRI2; PMID 28943852
- SLC9A3: ExTRI2 (0 up, 4 down); PMID 38047302
- SOX2 (SRY-box transcription factor 2): ExTRI2 (1 up, 1 down); PMID 36114703, 22865656
- HK2: ExTRI2 (4 up, 4 down); PMID 16954334, 32519437, 12388122, 36467556, 34638959, 12663462, 32086387
- IL18 (interleukin 18): ExTRI2; PMID 37389765
- KLF4: ExTRI2 (1 up, 3 down); PMID 27439892
- AGT: ExTRI2; PMID 36414029
- CCL5: ExTRI2; PMID 32086387
- KCNK2 (potassium two pore domain channel subfamily K member 2): ExTRI2 (0 up, 4 down); PMID 19840997
- GPAM: ExTRI2 (1 up, 5 down); PMID 12065578, 23725555, 10051453, 12464581, 12864749
- SKP2 (S-phase kinase associated protein 2): ExTRI2 (0 up, 14 down); PMID 28942285, 27309807, 21980125, 34473534, 26287402, 32975485, 27600020, 27258250 and 3 more
- RHOA: ExTRI2; PMID 37121296
- CD36: ExTRI2 (1 up, 1 down); PMID 19142713, 28825205, 22292039, 25965390
- HSPA4 (heat shock protein family A (Hsp70) member 4): ExTRI2 (2 up, 6 down); PMID 20082303, 20957029
- SMAD3: ExTRI2 (1 up, 5 down); PMID 26108355, 26661649, 26138247, 26276823, 32460034
- JAK1: ExTRI2; PMID 23707791, 27919027
- ILK: ExTRI2 (1 up, 1 down); PMID 32211535, 25889897
- HOXB9: ExTRI2; PMID 36001969
- IL6: ExTRI2 (3 up, 11 down); PMID 29688769, 22100508, 20170185, 23761105, 26407807, 29499303, 18606210, 18818284 and 7 more
- PPP1R12A: ExTRI2 (0 up, 4 down); PMID 21464390, 27932979
- NR1H3: ExTRI2 (1 up, 2 down); PMID 34212313, 34393793
- PTGS2: ExTRI2 (9 up, 15 down); PMID 29346025, 19093868, 22095628, 23906616, 21514279, 20615388, 26407807, 19293639 and 11 more
- NPPA: ExTRI2 (1 up, 3 down); PMID 19780028, 18838626, 29626503, 27416746
- PARP1: ExTRI2 (1 up, 2 down); PMID 34307343, 29722086, 23382195
- TSPAN8: ExTRI2 (0 up, 2 down); PMID 27532105
- HDAC5: ExTRI2; PMID 18184930
- SCD: ExTRI2 (1 up, 1 down); PMID 37224334, 37312672
- NPPB: ExTRI2; PMID 23620435
- SLC12A1: ExTRI2 (1 up, 1 down); PMID 20181668, 27478876, 26962099, 31070932
- MYLK: ExTRI2 (3 up, 3 down); PMID 29035613, 23916920, 22525678
- SERPINF1: ExTRI2 (0 up, 3 down); PMID 24288442, 24424059
- ABCB1: ExTRI2 (0 up, 3 down); PMID 26124005, 29393492
- FKBP1A: ExTRI2; PMID 32211535
- SLC1A2: ExTRI2; PMID 34256323
- SELE: ExTRI2 (1 up, 3 down); PMID 21673972, 18006475
- PTGIS: ExTRI2; PMID 18835932
- GNRH1: ExTRI2 (0 up, 2 down); PMID 29746990, 18194429
- CAV1: ExTRI2 (3 up, 2 down); PMID 32554851, 33752282, 29262615, 23723070
- ANXA6: ExTRI2; PMID 19322030
- ORC1: ExTRI2; PMID 27050462
- ACACA: ExTRI2 (9 up, 21 down); PMID 29480487, 12153572, 36383046, 19001513, 24338509, 31547311, 12392882, 24646889 and 38 more
- TNF: ExTRI2 (3 up, 17 down); PMID 25007068, 33314684, 27793001, 28978028, 36518054, 25497784, 32086387, 17717055 and 9 more
- ATP6V0E2: ExTRI2; PMID 30375985
- ALOX12: ExTRI2; PMID 24656927
- RPS6KB1 (ribosomal protein S6 kinase B1): ExTRI2 (5 up, 12 down); PMID 23466593, 12153572, 24338509, 15342961, 21168492, 16283248, 14684182, 26669511 and 8 more
- NR4A1: ExTRI2 (4 up, 2 down); PMID 36307672, 35360240, 19359610
- EPHB1: ExTRI2 (2 up, 4 down); PMID 23707617, 33545342, 22454147, 33029088, 34040433, 26373430, 33173986, 11978788
- SLC8A1: ExTRI2; PMID 30089272
- ABCG2: ExTRI2 (1 up, 1 down); PMID 37269551, 24096870
- PGAM1: ExTRI2 (0 up, 2 down); PMID 34052758
- HAS2: ExTRI2 (3 up, 1 down); PMID 22024046, 25834831, 21228273
- HDAC4: ExTRI2; PMID 29483552
- NOS2: ExTRI2 (4 up, 7 down); PMID 14985344, 29229115, 29957877, 20179359, 35281931, 21460417, 23224579
- PNPLA3: ExTRI2; PMID 30957185
- HLA-C: ExTRI2 (1 up, 1 down); PMID 30926551
- ODC1: ExTRI2 (1 up, 1 down); PMID 22230191
- KISS1: ExTRI2 (1 up, 6 down); PMID 22582096, 30348767, 27732087
- ESR2: ExTRI2; PMID 30334324
- MIR184: ExTRI2; PMID 29269398
- NDUFAF4: ExTRI2; PMID 26642043
- FUNDC1: ExTRI2 (1 up, 1 down); PMID 33106833, 30646747
- NR3C1: ExTRI2 (1 up, 2 down); PMID 27513844
- CTNNB1 (catenin beta 1): ExTRI2 (0 up, 4 down); PMID 26108355, 34121969, 30854043, 28035400, 35872049, 26159568
- GYS1: ExTRI2 (0 up, 2 down); PMID 21183032, 22233421
- DCN: ExTRI2; PMID 30987676
- TGFB1: ExTRI2 (3 up, 11 down); PMID 32561924, 29873702, 33538080, 25751391, 26661649, 28918029, 35723580, 30341569 and 4 more
- SORT1: ExTRI2; PMID 28174682
- GCH1: ExTRI2 (1 up, 3 down); PMID 19528375, 23620395
- DNM1L: ExTRI2 (1 up, 1 down); PMID 27737949, 31115753, 36971458
- ALDH1A1: ExTRI2 (0 up, 2 down); PMID 21130747
- SOCS3: ExTRI2 (1 up, 1 down); PMID 23707791, 20564215
- FASN: ExTRI2 (9 up, 22 down); PMID 27318173, 25756788, 9614076, 33411880, 24507479, 22153515, 24490657, 24377368 and 18 more
- LDHA (lactate dehydrogenase A): ExTRI2 (0 up, 2 down); PMID 36467556, 34638959
- GPI: ExTRI2; PMID 34052758
- MMP9: ExTRI2 (6 up, 6 down); PMID 34863821, 29973599, 30015874, 34668232, 33885140, 32614062, 30116150, 21402702 and 3 more
- PKLR: ExTRI2 (0 up, 3 down); PMID 23266705, 16052330
- MYC: ExTRI2; PMID 30528730, 33183350
- RUNX2: ExTRI2 (2 up, 5 down); PMID 29988028, 36215814, 34053129, 29555409, 27256105, 21678424
- IL1B: ExTRI2 (1 up, 5 down); PMID 25710409, 29499303, 17717055, 37389765, 32516360, 31706798, 19853624, 29674944
- HSPA5: ExTRI2 (1 up, 1 down); PMID 21145922, 37664919
- ALOX15: ExTRI2 (0 up, 4 down); PMID 26276392
- PLAT: ExTRI2 (0 up, 3 down); PMID 24599349, 23562854
- ESR1: ExTRI2; PMID 30334324
- MYD88: ExTRI2; PMID 26708162
- BCL2L1 (BCL2 like 1): ExTRI2; PMID 20029389
- SULT2A1: ExTRI2; PMID 33643408
- CEBPA: ExTRI2 (1 up, 5 down); PMID 27318173, 36678138, 27350007, 16377306, 26852013, 31132754, 25320182
- PGAM5: ExTRI2; PMID 29579593
- FGF23: ExTRI2 (1 up, 4 down); PMID 29861059, 32189072, 35794561
- PKM: ExTRI2 (0 up, 3 down); PMID 34638959, 36467556, 34121969
- PLK1: ExTRI2; PMID 33126079
- TLR4: ExTRI2 (0 up, 4 down); PMID 26708162, 27756052, 28683454
- SLC5A2: ExTRI2; PMID 33957565
- SLC5A5: ExTRI2 (0 up, 7 down); PMID 21389275, 30932012, 24691731, 23819433
- ADCY5: ExTRI2 (1 up, 1 down); PMID 37733758
- HSPA1B: ExTRI2; PMID 25534414
- PYCR2: ExTRI2; PMID 26634742
- SYK: ExTRI2; PMID 26373430
- GPX4: ExTRI2 (2 up, 2 down); PMID 36246395, 34860639, 35523770
- GYS2: ExTRI2; PMID 22233421
- HNF4A: ExTRI2 (5 up, 7 down); PMID 37338793, 35940258, 11423471, 12740371, 25410163, 28918029, 34335746, 24828613 and 2 more
- PTK2: ExTRI2; PMID 29022062
- ICAM1: ExTRI2 (1 up, 3 down); PMID 24518543, 18326758, 26166377, 24791887
- DLX5: ExTRI2 (0 up, 2 down); PMID 34053129
- GRN: ExTRI2 (1 up, 1 down); PMID 28174682
- MTOR (mechanistic target of rapamycin kinase): ExTRI2 (11 up, 69 down); PMID 22080879, 19245654, 26656173, 20498500, 29916537, 33601368, 29330052, 36478125 and 84 more
- FNIP1: ExTRI2; PMID 37079666
- CDKN2A: ExTRI2 (1 up, 2 down); PMID 36861250, 12730239, 37882938
- VCAM1: ExTRI2; PMID 24518543
- MEF2A: ExTRI2 (2 up, 1 down); PMID 16105857, 29980597, 20173759, 16620308, 18042665
- TXK: ExTRI2; PMID 31566019
- GJA3 (gap junction protein alpha 3): ExTRI2 (0 up, 2 down); PMID 26806558
- UQCRC2 (ubiquinol-cytochrome c reductase core protein 2): ExTRI2 (1 up, 1 down); PMID 33719895
- FOXA2 (forkhead box A2): ExTRI2; PMID 21867676
- VIM: ExTRI2; PMID 27439892
- MIR206: ExTRI2; PMID 29483552
- FBP1: ExTRI2; PMID 31974165
- RPS6KA1: ExTRI2 (1 up, 1 down); PMID 33173986, 25344585
- GTPBP3: ExTRI2; PMID 26642043
- CCN2: ExTRI2 (0 up, 3 down); PMID 26845040, 32897197, 33650657
- NLRP3: ExTRI2 (3 up, 6 down); PMID 34146853, 35809215, 37389765, 37063075, 32396704, 32670056, 34080089, 26132721 and 1 more
- RAB8A: ExTRI2; PMID 35682666
- FAAH (fatty acid amide hydrolase): ExTRI2; PMID 28479394
- SREBF1: ExTRI2 (11 up, 40 down); PMID 18972440, 21647332, 19125418, 15855317, 11602624, 33109277, 22564979, 17651460 and 39 more
- PPP2R2B: ExTRI2; PMID 32211535
- ANGPTL4: ExTRI2 (0 up, 3 down); PMID 24591600, 29031727, 26476336, 36537603
- CYBB: ExTRI2 (1 up, 5 down); PMID 37239114, 32351005, 35390465, 25128166, 20167927, 21151982
- OLR1: ExTRI2; PMID 25388834
- PCSK9: ExTRI2 (0 up, 2 down); PMID 36152348
- NR0B2: ExTRI2 (1 up, 1 down); PMID 21811908, 19720831, 35122774
- INS: ExTRI2 (1 up, 1 down); PMID 17322583, 11423471, 10409121
- G6PD: ExTRI2 (0 up, 4 down); PMID 19646964, 29702405
- AR: ExTRI2 (1 up, 1 down); PMID 37958994, 33709547
- CYP26A1 (cytochrome P450 family 26 subfamily A member 1): ExTRI2 (1 up, 1 down); PMID 37997519
- CRH: ExTRI2; PMID 27908768
- ELAVL1: ExTRI2; PMID 12730239
- NCF1: ExTRI2; PMID 32209725
- TRPA1: ExTRI2 (2 up, 3 down); PMID 30020315, 34876884
- RHOD: ExTRI2; PMID 21464390
- EIF4EBP1: ExTRI2 (0 up, 6 down); PMID 31769476, 15613684, 18638456, 29723857, 21314123, 28041982, 15494402
- EEF2: ExTRI2 (2 up, 3 down); PMID 23466593, 17164244, 30987676, 22546364, 18712774, 18059408, 16483933, 22020937 and 2 more
- ACAN (aggrecan): ExTRI2 (0 up, 2 down); PMID 30987676, 25497570
- EIF4G1: ExTRI2, GOA (0 up, 2 down); PMID 15613684
- MCL1: ExTRI2 (1 up, 1 down); PMID 23668615, 20734985
- HK1: ExTRI2 (1 up, 1 down); PMID 34052758, 23856184
- PER2: ExTRI2; PMID 17525164
- MMP1: ExTRI2 (0 up, 7 down); PMID 24821673, 29122080
- KCNMA1: ExTRI2 (2 up, 3 down); PMID 21209098, 38041787, 19536465
- NUP62: ExTRI2 (1 up, 2 down); PMID 21205641, 28937626, 27035659, 32705218
- SLC9A1: ExTRI2; PMID 16983558
- CDK5: ExTRI2; PMID 38128451
- PIN1: ExTRI2 (0 up, 3 down); PMID 23004677
- EREG: ExTRI2; PMID 30334324
- CCL2: ExTRI2 (1 up, 3 down); PMID 29460119, 26407807, 24791887, 26166377
- HDAC6: GOA
- CD33: ExTRI2; PMID 20167927
- SMAD2: ExTRI2 (0 up, 2 down); PMID 26276823, 24768660
- GLI1: ExTRI2 (0 up, 4 down); PMID 28260041, 25017332
- PLEK: ExTRI2; PMID 20167927
- PRKCG: ExTRI2 (0 up, 2 down); PMID 33637129, 33029088
- MCM7: ExTRI2; PMID 27779671
- ATIC: ExTRI2; PMID 29246230
- CFTR: ExTRI2 (1 up, 8 down); PMID 19095655, 20181668, 26079370, 21562404, 10862786, 32712094, 16361706
- NPHS1: ExTRI2; PMID 23476687

Targets with no sign in the literature, given a positive sign by the database's default rules (80):
- PRPS1 (phosphoribosyl pyrophosphate synthetase 1): ExTRI2; PMID 37308732
- YWHAG (tyrosine 3-monooxygenase/tryptophan 5-monooxygenase activation protein gamma): ExTRI2; PMID 31336728
- MIR124-3 (microRNA 124-3): ExTRI2; PMID 33681194
- CNBP (CCHC-type zinc finger nucleic acid binding protein): ExTRI2; PMID 26460945
- PFKP (phosphofructokinase, platelet): ExTRI2; PMID 35641476
- GPHA2 (glycoprotein hormone subunit alpha 2): ExTRI2; PMID 32492936
- AQP2 (aquaporin 2): ExTRI2; PMID 33311994, 33724959
- LIF (LIF interleukin 6 family cytokine): ExTRI2; PMID 29688769
- NUAK1 (NUAK family kinase 1): ExTRI2; PMID 15060171
- EGLN1 (egl-9 family hypoxia inducible factor 1): ExTRI2; PMID 35538889
- RUNX3 (RUNX family transcription factor 3): ExTRI2; PMID 25948105
- MYH6 (myosin heavy chain 6): ExTRI2; PMID 35264052
- HSD3B1 (hydroxy-delta-5-steroid dehydrogenase, 3 beta- and steroid delta-isomerase 1): ExTRI2; PMID 16020477
- TSC1 (TSC complex subunit 1): ExTRI2; PMID 16613876
- CCNB1 (cyclin B1): ExTRI2; PMID 29722086
- PLIN5 (perilipin 5): ExTRI2; PMID 31612395
- GABBR2 (gamma-aminobutyric acid type B receptor subunit 2): ExTRI2; PMID 23238131, 31678999, 20643948
- SLC15A1 (solute carrier family 15 member 1): ExTRI2; PMID 20430871
- FNIP2 (folliculin interacting protein 2): ExTRI2; PMID 23201403
- FLT1 (fms related receptor tyrosine kinase 1): ExTRI2; PMID 26364514
- AMPD1 (adenosine monophosphate deaminase 1): ExTRI2; PMID 36931587, 36058289
- PDE4A (phosphodiesterase 4A): ExTRI2; PMID 31336728
- KIF4A (kinesin family member 4A): ExTRI2; PMID 28992084
- ACADS (acyl-CoA dehydrogenase short chain): ExTRI2; PMID 26989860
- MMP28 (matrix metallopeptidase 28): ExTRI2; PMID 24656930
- FASLG (Fas ligand): ExTRI2; PMID 25721362
- LCN2 (lipocalin 2): ExTRI2; PMID 33423221
- GLP1R (glucagon like peptide 1 receptor): ExTRI2; PMID 37769389
- LEP (leptin): ExTRI2; PMID 22396207
- PDE10A (phosphodiesterase 10A): ExTRI2; PMID 31336728
- ARMC10 (armadillo repeat containing 10): ExTRI2; PMID 30631047
- TRPV4 (transient receptor potential cation channel subfamily V member 4): ExTRI2; PMID 28473751
- SIK2 (salt inducible kinase 2): ExTRI2; PMID 25472719, 24576898
- ALB (albumin): ExTRI2; PMID 36152759, 36835364
- FLCN (folliculin): ExTRI2; PMID 23096221
- LMNA (lamin A/C): ExTRI2; PMID 25216752
- EEF1A2 (eukaryotic translation elongation factor 1 alpha 2): ExTRI2; PMID 26397839
- SLC6A3 (solute carrier family 6 member 3): ExTRI2; PMID 31883822
- RAC2 (Rac family small GTPase 2): ExTRI2; PMID 19608989
- IRS2 (insulin receptor substrate 2): ExTRI2; PMID 19713961
- CGN (cingulin): ExTRI2; PMID 30341325
- CCDC88A (coiled-coil and HOOK domain protein 88A): ExTRI2; PMID 28209925
- EPM2A (EPM2A glucan phosphatase, laforin): ExTRI2; PMID 21728993
- SCNN1A (sodium channel epithelial 1 subunit alpha): ExTRI2; PMID 27173481
- ERBB2 (erb-b2 receptor tyrosine kinase 2): ExTRI2; PMID 26143491
- NKRF (NFKB repressing factor): ExTRI2; PMID 32978730
- FH (fumarate hydratase): ExTRI2; PMID 22507198
- KCNH2 (potassium voltage-gated channel subfamily H member 2): ExTRI2; PMID 23716168
- TFRC (transferrin receptor): ExTRI2; PMID 37720445
- CARTPT (CART prepropeptide): ExTRI2; PMID 17023531
- RRN3 (RNA polymerase I transcription factor RRN3): ExTRI2; PMID 26416883
- SLC22A5 (solute carrier family 22 member 5): ExTRI2; PMID 22690247
- FOXM1 (forkhead box M1): ExTRI2; PMID 29722086
- CTTN (cortactin): ExTRI2; PMID 27758765
- CTSD (cathepsin D): ExTRI2; PMID 29209172
- SAMD4A (sterile alpha motif domain containing 4A): ExTRI2; PMID 34859817
- CLDN4 (claudin 4): ExTRI2; PMID 25503106
- CD24 (CD24 molecule): ExTRI2; PMID 30405620
- CRTC2 (CREB regulated transcription coactivator 2): ExTRI2; PMID 19713961, 19381067, 18086876
- SOD3 (superoxide dismutase 3): ExTRI2; PMID 29020797
- ULK2 (unc-51 like autophagy activating kinase 2): ExTRI2; PMID 21205641
- OPTN (optineurin): ExTRI2; PMID 35075807
- SLC2A4RG (SLC2A4 regulator): ExTRI2; PMID 16105857
- ADSL (adenylosuccinate lyase): ExTRI2; PMID 36931587
- KRAS (KRas proto-oncogene, GTPase): ExTRI2; PMID 36001969, 27697864
- BRAF (B-Raf proto-oncogene, serine/threonine kinase): ExTRI2; PMID 24210172
- ORAI1 (ORAI calcium release-activated calcium modulator 1): ExTRI2; PMID 22682960, 23846758
- PHKA2 (phosphorylase kinase regulatory subunit alpha 2): ExTRI2; PMID 10937878
- SLC6A9 (solute carrier family 6 member 9): ExTRI2; PMID 35082359
- STIM1 (stromal interaction molecule 1): ExTRI2; PMID 22682960, 23846758
- CDO1 (cysteine dioxygenase type 1): ExTRI2; PMID 38110408
- SF1 (splicing factor 1): ExTRI2; PMID 30629946
- TMOD3 (tropomodulin 3): ExTRI2; PMID 33959097
- PIKFYVE (phosphoinositide kinase, FYVE-type zinc finger containing): ExTRI2; PMID 23905686
- NUAK2 (NUAK family kinase 2): ExTRI2; PMID 21460252
- P2RX7 (purinergic receptor P2X 7): ExTRI2; PMID 36403102
- MAPT (microtubule associated protein tau): ExTRI2; PMID 27177932
- PPP1R12C (protein phosphatase 1 regulatory subunit 12C): ExTRI2; PMID 22137581
- RAG1 (recombination activating 1): ExTRI2; PMID 23716691
- SMYD1 (SET and MYND domain containing 1): ExTRI2; PMID 32977624

Regulator: PRKAA2 (protein kinase AMP-activated catalytic subunit alpha 2)
